# gamma-terpinene synthase
EC 4.2.3.114
Class: Lyases > Carbon-oxygen lyases > Acting on phosphates
Systematic name: geranyl-diphosphate diphosphate-lyase (cyclizing, gamma-terpinene-forming)
Also called: OvTPS2; ClcTS

## Reaction
  geranyl diphosphate = gamma-terpinene + diphosphate

## Reactions in KEGG
  Geranyl diphosphate <=> gamma-Terpinene + Diphosphate (R09969)

## Substrates
  geranyl diphosphate

## Products
  gamma-terpinene; diphosphate

## Comment
  Isolated from Thymus vulgaris (thyme) [1,2], Citrus limon (lemon) [3], Citrus unshiu (satsuma) [4] and Origanum vulgare (oregano) [5]. Requires Mg2+. Mn2+ less effective. The reaction involves a 1,2-hydride shift. The 5-pro-S hydrogen of geranyl diphosphate is lost. Traces of several other monoterpenoids are formed in addition to gamma-terpinene.

## Orthologs
  gamma-terpinene synthase (K21931)
  (+)-sabinene/gamma-terpinene synthase (SS, K21939)

## History
  EC 4.2.3.114 created 2012

## References
  Alonso WR and Croteau R. Purification and characterization of the monoterpene cyclase gamma-terpinene synthase from Thymus vulgaris. Arch Biochem Biophys 286:511-7 (1991) PMID:1897973
  LaFever RE and Croteau R. Hydride shifts in the biosynthesis of the p-menthane monoterpenes alpha-terpinene, gamma-terpinene, and beta-phellandrene. Arch Biochem Biophys 301:361-6 (1993) PMID:8460944
  Lucker J et al. Monoterpene biosynthesis in lemon (Citrus limon). cDNA isolation and functional analysis of four monoterpene synthases. Eur J Biochem 269:3160-71 (2002) PMID:12084056
  Suzuki Y et al. Characterization of gamma-terpinene synthase from Citrus unshiu (Satsuma mandarin). Biofactors 21:79-82 (2004) PMID:15630174
  Crocoll C et al. Terpene synthases of oregano (Origanum vulgare L.) and their roles in the pathway and regulation of terpene biosynthesis. Plant Mol Biol 73:587-603 (2010) PMID:20419468
